Causal activity model. Organism: Saccharomyces cerevisiae S288C.

1. glutamate decarboxylase activity, enabled by GAD1 [GO_REF:0000123]
   hydron + L-glutamate(1-) => carbon dioxide + gamma-aminobutyric acid zwitterion [GO_REF:0000123]
   occurs in: cytosol [GO_REF:0000123]
   part of: GABA shunt [GO_REF:0000123]
   provides input for step 2 (UGA1 4-aminobutyrate:2-oxoglutarate transaminase activity) [GO_REF:0000123]
2. 4-aminobutyrate:2-oxoglutarate transaminase activity, enabled by UGA1 [GO_REF:0000123]
   2-oxoglutarate(2-) + gamma-aminobutyric acid zwitterion => L-glutamate(1-) + 4-oxobutanoate [GO_REF:0000123]
   occurs in: cytosol [GO_REF:0000123]
   part of: GABA shunt [GO_REF:0000123]
   provides input for step 3 (UGA2 succinate-semialdehyde dehydrogenase [NAD(P)+] activity) [GO_REF:0000123]
3. succinate-semialdehyde dehydrogenase [NAD(P)+] activity, enabled by UGA2 [GO_REF:0000123]
   NAD(P)(+) + water + 4-oxobutanoate => NAD(P)H + hydron + succinate(2-) + hydron [GO_REF:0000123]
   occurs in: cytosol [GO_REF:0000123]
   part of: GABA shunt [GO_REF:0000123]

Gene products: GAD1, UGA1, UGA2

Model: glutamate degradation I